Reaction: 3-O-(5'-adenylyl)-L-seryl-[protein] + diphosphate = L-seryl-[protein] + ATP
Not balanced or not checked.
Compounds:
- 3-O-(5'-adenylyl)-L-seryl-[protein] (MNXM1091027; rheaG:15073)
- diphosphate (MNXM11; chebi:33019), HO7P2, charge -3, SMILES [H]OP(=O)([O-])OP(=O)([O-])[O-]
- L-seryl-[protein] (MNXM1091328; rheaG:9863)
- ATP (MNXM3; chebi:30616), C10H12N5O13P3, charge -4, SMILES NC1=NC=NC2=C1N=CN2[C@@H]1O[C@H](COP(=O)([O-])OP(=O)([O-])OP(=O)([O-])[O-])[C@@H](O)[C@H]1O

The same reaction in each source database:
- Rhea: L-seryl-[protein] + ATP = 3-O-(5'-adenylyl)-L-seryl-[protein] + diphosphate

Names: protein adenylyltransferase
EC numbers: 2.7.7.108 (protein adenylyltransferase)
Source identifiers: Rhea 58120
MetaNetX MNXR171047
